Reaction: Disulfanidesulfonate <=> Thiosulfate + Sulfur + H+
KEGG reaction R13687

Equation
Disulfanidesulfonate <=> Thiosulfate + Sulfur + H+
